ATM
Type: protein
Organism: Homo sapiens
Identifier: Q13315
Protein name: Serine-protein kinase ATM

Curated causal relations that act on it:
DNA_damage (stimulus) up-regulates the activity of ATM (indirect).
  Evidence (PMID 12556884; Homo sapiens, HEK-293 cell): Cellular irradiation induces rapid intermolecular autophosphorylation of serine 1981 that causes dimer dissociation and initiates cellular ATM kinase activity. Most ATM molecules in the cell are rapidly phosphorylated on this site after doses of radiation as low as 0.5 Gy, and binding of a phosphospecific antibody is detectable after the introduction of only a few DNA double-strand breaks in the cell. Activation of the ATM kinase seems to be an initiating event in cellular responses to irradiation.

DNA_damage (stimulus) up-regulates ATM (indirect).
  Evidence (PMID 21034966; Homo sapiens): the ATM-Chk2 and ATR-Chk1 pathways, which are activated by DNA double-strand breaks (DSBs) and single-stranded DNA respectively.

ROS (stimulus) up-regulates ATM (indirect).
  Evidence (PMID 26344566; Homo sapiens, HEK-293 cell): We report that the PEX5 peroxisome import receptor binds ataxia-telangiectasia mutated (ATM) and localizes this kinase to the peroxisome. In response to ROS, ATM signalling activates ULK1 and inhibits mTORC1 to induce autophagy.

KAT5 (Histone acetyltransferase KAT5) up-regulates the activity of ATM by acetylation at Lys3016 (VLMRLQEkLKGVEEG).
  Evidence (PMID 30944854): Here, we report that sirtuin 7 (SIRT7)-mediated deacetylation is essential for dephosphorylation and deactivation of ATM. We show that SIRT7, a class III histone deacetylase, interacts with and deacetylates ATM in vitro and in vivo.  Upon DNA damage, ATM is activated via a series of highly organized machineries, including acetylation by the histone acetyltransferase TIP60 at lysine 3016

AVEN (Cell death regulator Aven) up-regulates the activity of ATM by binding.
  Evidence (PMID 18571408; in vitro): These data suggest that Aven overexpression can activate ATM and that Aven phosphorylation in a positive feedback loop enforces Aven activity, making it a more potent ATM activator.

MRE11 (Double-strand break repair protein MRE11) up-regulates ATM by binding.
  Evidence (PMID 18854157; Homo sapiens): One of the earliest events is recruitment and activation of the atm at the damaged dna sites through the mre11rad50nbs1 (mrn) sensor complex. the mre11/rad50/nbs1 (mrn) complex maintains genomic stability by bridging dna ends and initiating dna damage signaling through activation of the atm kinase.
  Evidence (PMID 21763684; Homo sapiens): One of the earliest events is recruitment and activation of the atm at the damaged dna sites through the mre11rad50nbs1 (mrn) sensor complex. the mre11/rad50/nbs1 (mrn) complex maintains genomic stability by bridging dna ends and initiating dna damage signaling through activation of the atm kinase.

NBN (Nibrin) up-regulates ATM by binding.
  Evidence (PMID 18854157; Homo sapiens): Nbs1 can also immobilize atm at the site of the dsb via direct binding of atm to a c-terminal atm interaction motif on nbs1 . the mre11/rad50/nbs1 (mrn) complex maintains genomic stability by bridging dna ends and initiating dna damage signaling through activation of the atm
  Evidence (PMID 15758953; Homo sapiens): Nbs1 can also immobilize atm at the site of the dsb via direct binding of atm to a c-terminal atm interaction motif on nbs1 . the mre11/rad50/nbs1 (mrn) complex maintains genomic stability by bridging dna ends and initiating dna damage signaling through activation of the atm

RAD50 (DNA repair protein RAD50) up-regulates ATM by binding.
  Evidence (PMID 21763684; Homo sapiens): One of the earliest events is recruitment and activation of the atm at the damaged dna sites through the mre11rad50nbs1 (mrn) sensor complex. . the mre11/rad50/nbs1 (mrn) complex maintains genomic stability by bridging dna ends and initiating dna damage signaling through activation of the atm kinase.
  Evidence (PMID 18854157; Homo sapiens): One of the earliest events is recruitment and activation of the atm at the damaged dna sites through the mre11rad50nbs1 (mrn) sensor complex. . the mre11/rad50/nbs1 (mrn) complex maintains genomic stability by bridging dna ends and initiating dna damage signaling through activation of the atm kinase.

ATM (Serine-protein kinase ATM) up-regulates the activity of ATM by phosphorylation at Ser1981 (SLAFEEGsQSTTISS), Ser367 (DTRSLEIsQSYTTTQ), Ser2996 (QECKRNLsDIDQSFN), Ser1893 (PANLDSEsEHFFRCC).
  Evidence (PMID 21149446; Homo sapiens): In human cells, the activation process involves autophosphorylation on three sites (ser367, ser1893, and ser1981) and acetylation on lys3016. We now describe the identification of a new atm phosphorylation site, thr(p)1885 and an additional autophosphorylation site, ser(p)2996, that is highly dna damage-inducible.

ATR (Serine/threonine-protein kinase ATR) up-regulates the activity of ATM by phosphorylation at Ser1981 (SLAFEEGsQSTTISS).
  Evidence (PMID 17124492; Homo sapiens): Atr-dependent phosphorylation and activation of atm in response to uv treatment or replication fork stalling. Here, we show that atm phosphorylation at ser1981, a characterised autophosphorylation site, is atr-dependent and atm-independent following replication fork stalling or uv treatment

AURKB (Aurora kinase B) up-regulates ATM by phosphorylation at Ser1403 (CHKTKLKsILEILSK).
  Evidence (PMID 22099307; Homo sapiens): Aurora-b mediated atm serine 1403 phosphorylation is required for mitotic atm activation and the spindle checkpoint

CDK5 (Cyclin-dependent kinase 5) up-regulates ATM by phosphorylation at Ser794 (LSNCTKKsPNKIASG).
  Evidence (PMID 19151707; Homo sapiens, neuron): Here we show that cdk5 (cyclin-dependent kinase 5), activated by dna damage, directly phosphorylates atm at ser 794 in post-mitotic neurons. Phosphorylation at ser 794 precedes, and is required for, atm autophosphorylation at ser 1981, and activates atm kinase activity

EGFR (Epidermal growth factor receptor) up-regulates the activity of ATM by phosphorylation at Tyr370 (SLEISQSyTTTQRES).
  Evidence (PMID 25601159; in vitro): Here, we show that upon irradiation stimulation, ATM associates with and is phosphorylated by epidermal growth factor receptor (EGFR) at Tyr370 (Y370) at the site of DNA double-strand breaks.

RPS6KA3 (Ribosomal protein S6 kinase alpha-3) up-regulates the activity of ATM by phosphorylation at Ser1981 (SLAFEEGsQSTTISS).
  Evidence (PMID 24086335; Homo sapiens): Furthermore, using RSK2 knockout mouse fibroblasts and RSK2 deficient cells from CLS patients, we demonstrate that ablation of RSK2 impairs the phosphorylation of Atm at Ser1981 and the phosphorylation of p53 at Ser18 (mouse) or Ser15 (human) in response to genotoxic stress. We postulate that the phosphorylation of RSK2 is required to fully activate Atm at Ser1981 and p53 at Ser18 (mouse) or Ser15 (human) in response to genotoxic stress.

BRCA1 (Breast cancer type 1 susceptibility protein) increases the expression of ATM by transcriptional regulation (indirect).
  Evidence (PMID 22832221; Homo sapiens, prostate gland cancer cell): Brca1/e2f1/ctipbinding to atm promoter activates atm transcription.

BTF3 (Transcription factor BTF3) increases the expression of ATM by transcriptional regulation (indirect).
  Evidence (PMID 17312387; Homo sapiens, pancreatic cancer cell): In contrast, BTF3 silencing resulted in down-regulation of several cancer-associated genes, including EPHB2, ABL2, HPSE2 and ATM, and up-regulation of KRAG, RRAS2, NFkappa-B, MRVI1, MADCAM1 and others. In conclusion, BTF3 is overexpressed in PDAC, where it acts as a transcriptional regulator rather than a direct modulator of apoptosis.

E2F1 (Transcription factor E2F1) increases the expression of ATM by transcriptional regulation (indirect).
  Evidence (PMID 22832221; Homo sapiens): Brca1/e2f1/ctipbinding to atm promoter activates atm transcription.

RBBP8 (DNA endonuclease RBBP8) increases the expression of ATM by transcriptional regulation (indirect).
  Evidence (PMID 22832221; Homo sapiens, prostate gland cancer cell): Brca1/e2f1/ctipbinding to atm promoter activates atm transcription.

TWIST1 (Twist-related protein 1) increases the expression of ATM by transcriptional regulation (indirect).
  Evidence (PMID 19051271; Homo sapiens, HGC-27 cell): we performed microarray analysis to compare the gene expression profiles in HGC-27 cells, with or without small interfering RNA (siRNA)-mediated depletion of TWIST. Our results showed that NF1, RAP1A, SRPX, RBL2, PFDN4, ILK, F2R, ERBB3, and MYB were up-regulated, whereas AKR1C2, FOS, GDF15, NR2F1, ATM, and CTPS were down-regulated after TWIST depletion

TWIST2 (Twist-related protein 2) increases the expression of ATM by transcriptional regulation (indirect).
  Evidence (PMID 19051271; Homo sapiens, HGC-27 cell): we performed microarray analysis to compare the gene expression profiles in HGC-27 cells, with or without small interfering RNA (siRNA)-mediated depletion of TWIST. Our results showed that NF1, RAP1A, SRPX, RBL2, PFDN4, ILK, F2R, ERBB3, and MYB were up-regulated, whereas AKR1C2, FOS, GDF15, NR2F1, ATM, and CTPS were down-regulated after TWIST depletion

UFL1 (E3 UFM1-protein ligase 1) up-regulates the activity of ATM by ubiquitination.
  Evidence (PMID 30886146; Homo sapiens, HEK-293 cell): UFM1 specific ligase 1 (UFL1), an ufmylation E3 ligase, is important for ATM activation. UFL1 is recruited to double strand breaks by the MRE11/RAD50/NBS1 complex, and monoufmylates histone H4 following DNA damage.

Shelterin complex (complex: TERF1, TERF2, TINF2, TERF2IP, POT1/ACD) down-regulates the activity of ATM by binding.
  Evidence (PMID 18680434): It is not yet clear how the presence of TRF2 at telomeres averts the activation of the ATM kinase.> In this regard, overexpression of TRF2can dampen the activation of the ATM kinase, even at nontelomeric sites of DNA damage (95). Furthermore, TRF2 can interact with the ATM kinase as well as with the Mre11 complex

TERF2 (Telomeric repeat-binding factor 2) down-regulates the activity of ATM by binding; acting in Shelterin complex.
  Evidence (PMID 18680434): It is not yet clear how the presence of TRF2 at telomeres averts the activation of the ATM kinase.> In this regard, overexpression of TRF2can dampen the activation of the ATM kinase, even at nontelomeric sites of DNA damage (95). Furthermore, TRF2 can interact with the ATM kinase as well as with the Mre11 complex

2-(4-morpholinyl)-6-(1-thianthrenyl)-4-pyranone (chemical) down-regulates ATM by chemical inhibition.
  Evidence (Other; Homo sapiens; Selleck)
  Evidence (PMID 15604286; Homo sapiens): Through screening a small molecule compound library developed for the phosphatidylinositol 3'-kinase-like kinase family, we identified an atp-competitive inhibitor, 2-morpholin-4-yl-6-thianthren-1-yl-pyran-4-one (ku-55933), that inhibits atm with an ic(50) of 13 nmol/l and a ki of 2.2 nmol/l

2-(6,7-dimethoxy-4-quinazolinyl)-5-(2-pyridinyl)-1,2,4-triazol-3-amine (chemical) down-regulates the activity of ATM by chemical inhibition.
  Evidence (PMID 18794134; in vitro): A targeted compound library was screened for potential inhibitors of the ATM kinase, and CP466722 was identified.

2-(6,7-dimethoxy-4-quinazolinyl)-5-(2-pyridinyl)-1,2,4-triazol-3-amine (chemical) down-regulates ATM by chemical inhibition.
  Evidence (Other; Homo sapiens; Selleck)

KU-55933 (chemical) down-regulates the activity of ATM by chemical inhibition.
  Evidence (PMID 28341201; Homo sapiens, SH-SY5Y cell): KU-55933 blocked phosphorylation of ATM in H2O2 and Dox models of cell damage. the neuroprotective efficacy of KU-55933, a potent inhibitor of ATM, against cell damage evoked by oxidative stress (hydrogen peroxide, H2O2) has been studied in human neuroblastoma SH-SY5Y cells and compared with the efficacy of this agent in models of doxorubicin (Dox)- and staurosporine (St)-evoked cell death.

KU-60019 (chemical) down-regulates ATM by chemical inhibition.
  Evidence (Other; Homo sapiens; Selleck)

SIRT7 (NAD-dependent protein deacetylase sirtuin-7) down-regulates the activity of ATM by deacetylation at Lys3016 (VLMRLQEkLKGVEEG).
  Evidence (PMID 30944854): Here, we report that sirtuin 7 (SIRT7)-mediated deacetylation is essential for dephosphorylation and deactivation of ATM. We show that SIRT7, a class III histone deacetylase, interacts with and deacetylates ATM in vitro and in vivo.  Upon DNA damage, ATM is activated via a series of highly organized machineries, including acetylation by the histone acetyltransferase TIP60 at lysine 3016

PPM1D (Protein phosphatase 1D) down-regulates the activity of ATM by dephosphorylation at Ser1981 (SLAFEEGsQSTTISS), Ser367 (DTRSLEIsQSYTTTQ).
  Evidence (PMID 16949371; Homo sapiens): Here, we report that deficiency of Wip1 resulted in activation of the ataxia-telangiectasia mutated (ATM) kinase. In turn, overexpression of Wip1 was sufficient to reduce activation of the ATM-dependent signaling cascade after DNA damage. Wip1 dephosphorylated ATM Ser1981, a site critical for ATM monomerization and activation
  Evidence (PMID 18265945; Homo sapiens): More recently, Shreeram et al. have also shown that Wip1 dephosphorylates human ATM at Ser367 as well as Ser1981. Thus, overexpression of Wip1 in an oncogenic context could contribute to tumor promotion by inhibiting both p53 and ATM functions.

PPM1D (Protein phosphatase 1D) down-regulates ATM by dephosphorylation.
  Evidence (PMID 19360021; Homo sapiens): The negative regulator wip1 plays an important role in inhibiting atm, resulting in a pulse of atm activity.

PPM1G (Protein phosphatase 1G) down-regulates the activity of ATM by dephosphorylation.
  Evidence (PMID 22361354; Homo sapiens): After ionizing radiation, dephosphorylation of USP7S by the ATM-dependent protein phosphatase PPM1G leads to USP7S downregulation, followed by Mdm2 downregulation and accumulation of p53.  ATM Dependent Downregulation of USP7 and HAUSP by PPM1G Activates p53 Response to DNA Damage. DNA Damage Leads to ATM Dependent USP7S Dephosphorylation by PPM1G.

PPP2CA (Serine/threonine-protein phosphatase 2A catalytic subunit alpha isoform) down-regulates the activity of ATM by dephosphorylation at Ser1981 (SLAFEEGsQSTTISS).
  Evidence (PMID 15510216; Homo sapiens): Ionizing radiation induces autophosphorylation of the ataxia-telangiectasia mutated (ATM) protein kinase on serine 1981; however, the precise mechanisms that regulate ATM activation are not fully understood. Here, we show that the protein phosphatase inhibitor okadaic acid (OA) induces autophosphorylation of ATM on serine 1981 in unirradiated cells at concentrations that inhibit protein phosphatase 2A-like activity in vitro.

PPP2CB (Serine/threonine-protein phosphatase 2A catalytic subunit beta isoform) down-regulates the activity of ATM by dephosphorylation at Ser1981 (SLAFEEGsQSTTISS).
  Evidence (PMID 15510216; Homo sapiens): Ionizing radiation induces autophosphorylation of the ataxia-telangiectasia mutated (ATM) protein kinase on serine 1981; however, the precise mechanisms that regulate ATM activation are not fully understood. Here, we show that the protein phosphatase inhibitor okadaic acid (OA) induces autophosphorylation of ATM on serine 1981 in unirradiated cells at concentrations that inhibit protein phosphatase 2A-like activity in vitro.

CSNK1A1 (Casein kinase I isoform alpha) destabilizes ATM by phosphorylation at Ser1270 (SHFDEVKsIANQIQE).
  Evidence (PMID 37075701; Homo sapiens, HEK-293T cell): Mechanistically, CK1α phosphorylates the serine residue S1270 and modulates the protein abundance of ataxia telangiectasia mutated (ATM), a primary initiator of DNA double-strand break (DSB)-response signaling, which is compromised in ENZA-resistant cells and patients. Inhibition of CK1α stabilizes ATM, resulting in the restoration of DSB signaling, and thus increases ENZA-induced cell death and growth arrest.

PRKDC (DNA-dependent protein kinase catalytic subunit) down-regulates the activity of ATM by phosphorylation at Ser1987 (GSQSTTIsSLSEKSK).
  Evidence (PMID 32832608; Homo sapiens): It has also been reported that DNA-PKcs could inhibit ATM activity by directly phosphorylating ATM at T86 / T373 and T1985 / S1987 / S1988 sites . It has also been reported that DNA-PKcs could inhibit ATM activity by directly phosphorylating ATM at T86 and T373 and T1985/S1987/S1988 sites.

ATM (Serine-protein kinase ATM) acts, with unknown effect, on ATM by phosphorylation at Ser440 (SPLLMILsQLLPQQR).
  Evidence (PMID 10608806; in vitro): Putative ATM in vitro targets include p95/nibrin, Mre11, Brca1, Rad17, PTS, WRN, and ATM (S440) itself.